Pathway figure: Molecular alterations cause metabolic switching in cancer cells and severe metabolic changes in the tumor microenvironment
Paper: Clinical significance of T cell metabolic reprogramming in cancer. Christoph Herbel, et al. Clin Transl Med. 2016;5:29. PMC4980327, F1
Automatic matches of the figure's words to Homo sapiens gene names (unchecked): AKT1, MTOR, HIF1A, TIGAR, PTEN, SCO2, GLS, MYC

Caption: Molecular alterations cause metabolic switching in cancer cells and severe metabolic changes in the tumor microenvironment. a Non malignant (quiescent) cells rely on OXPHOS as primary ATP source under normoxic conditions. FAO also contributes to the cellular ATP pool. Without extrinsic stimuli the PI3K-Akt1 pathway is inactive. Downstream targets are also blocked, e.g. HK, PFK2, FOXO, HIF1α, mTOR, and NRF2. In addition, AMPK keeps HIF1α and mTOR in check. p53 participates in the repression of glycolysis by expression of TIGAR, PTEN, and SCO2. Myc as well as PGC1α are not active in quiescent cells and do not contribute to glycolysis. In order to sustain cellular homeostasis cells have a low energy demand and low biosynthetic activity. b Cancer cells acquire a series of mutations that foster glycolysis in several ways. Oncogenic PI3K-Akt1 signaling and inhibited AMPK signaling promote activation of pro-glycolytic events. These include activation of glycolytic enzymes namely HK and PFK2 and activation of transcription factors such as FOXO and in combination with hypoxia- HIF1α, which in turn induce the expression of glucose transporters glut1 and glut4 and other glycolytic enzymes. Moreover, mTOR signaling is elevated which causes an increase in biosynthetic precursors. PI3K-Akt1-activated NRF2 induces expression of glycolytic genes as well as NADPH and anti-oxidants. PGC1α can also contribute to the cellular anti-oxidant pool. Mutation or deletion of p53 causes loss of glycolytic inhibitors like TIGAR, PTEN, and SCO2. Oncogenic Myc induces the expression of glycolytic genes, glucose and glutamine transporters. Additionally, Myc enhances the amount of biosynthetic precursors by expression of GLS and the amount of cellular NAPDH and anti-oxidants via PKM2. Expression of IDO mediates the degradation of tryptophan to N-formylkynurenin, the first step of tryptophan catabolism in the kynurenin pathway. These mutations elevate nucleotide, amino acid, and lipid biosynthesis paired with enhanced catabolic pathways to enable cancer cells to proliferate rapidly
